# Vigabatrin
KEGG compound C07500

## Properties
* Formula: C6H11NO2
* Exact mass: 129.0790
* Mol weight: 129.16

## Comment
* Same as: D00535

## Cross-references
* CAS: 60643-86-9
* PubChem: 9703
* ChEBI: 63638
* J-GLOBAL: J82.341D
